Compound: 6alpha-Hydroxygermacra-1(10),4,11(13)-trien-12-oate
KEGG compound C21922

Properties
Formula: C15H22O3
Exact mass: 250.1569
Mol weight: 250.33

Reactions
Germacrene A acid + [Reduced NADPH---hemoprotein reductase] + Oxygen <=> 6alpha-Hydroxygermacra-1(10),4,11(13)-trien-12-oate + [Oxidized NADPH---hemoprotein reductase] + H2O (R12131, EC 1.14.14.150)
6alpha-Hydroxygermacra-1(10),4,11(13)-trien-12-oate <=> Costunolide + H2O (R12132, EC 1.14.14.150)

Cross-references
PubChem: 376218955
ChEBI: 182505
